GDF15: pathway-derived functional interactions
Reactome functional interaction network. Organism: Homo sapiens.

- GDF15 is acted on by [expression control] EGR1, TCF7L2, TP53.